Ligand: DBH
Organism: Homo sapiens
Protein name: Dopamine beta-hydroxylase

Receptors in cell-cell communication lists:
1. ADRA1A (Alpha-1A adrenergic receptor): listed by HPMR (via LIANA), NicheNet v2
2. ADRA1B (Alpha-1B adrenergic receptor): listed by HPMR (via LIANA), NicheNet v2
3. ADRA1D (Alpha-1D adrenergic receptor): listed by HPMR (via LIANA), NicheNet v2
4. ADRA2A (Alpha-2A adrenergic receptor): listed by HPMR (via LIANA), NicheNet v2
5. ADRA2B (Alpha-2B adrenergic receptor): listed by HPMR (via LIANA), NicheNet v2
6. ADRA2C (Alpha-2C adrenergic receptor): listed by HPMR (via LIANA), NicheNet v2
7. ADRB1 (Beta-1 adrenergic receptor): listed by HPMR (via LIANA), NicheNet v2
8. ADRB2 (Beta-2 adrenergic receptor): listed by HPMR (via LIANA), NicheNet v2
9. ADRB3 (Beta-3 adrenergic receptor): listed by HPMR (via LIANA), NicheNet v2
10. GPR161 (G protein-coupled receptor 161): listed by HPMR (via LIANA), NicheNet v2